Pathway: CDP-diacylglycerol biosynthesis
Organism: Salmonella arizonae (strain ATCC BAA-731 / CDC346-86 / RSK2980)

Class: Phospholipid metabolism

Sub-pathway: CDP-diacylglycerol from sn-glycerol 3-phosphate
Step 1 of 3: Glycerol-3-phosphate acyltransferase, gene plsB (SARI_03443), UniProt A9MGP8, EC 2.3.1.15
  sn-glycerol 3-phosphate + an acyl-CoA = a 1-acyl-sn-glycero-3-phosphate + CoA [RHEA:15325]
  Location: Cell inner membrane; Peripheral membrane protein; Cytoplasmic side
  Evidence for the pathway: by sequence model
